Causal activity model. Organism: Mus musculus.

1. activity of Scnn1b [mutant phenotype: PMID 19553501]
   occurs in: middle cerebral artery [PMID 19553501]
   is causally upstream of or within step 2 (artery smooth muscle contraction) [mutant phenotype: PMID 19553501]
2. artery smooth muscle contraction
   part of: blood circulation [PMID 19553501]

Gene products: Scnn1b

Model: Scnn1b mouse PMID:19553501